Galactosemia
KEGG disease H00070
Category: Inherited metabolic disorder

Galactosemia (GALAC) is an autosomal recessive disorder caused by a defect in one of the enzyme genes for galactose metabolism. Newborns with the enzyme deficiency cannot properly metabolize milk sugar. Without treatment, toxic metabolites can cause severe growth problems including cataracts.

Genes
(GALAC1) GALT (galactose-1-phosphate uridylyltransferase)
(GALAC2) GALK1 (galactokinase 1)
(GALAC3) GALE (UDP-galactose-4-epimerase)
(GALAC4) GALM (galactose mutarotase)

Pathways
Galactose metabolism (hsa00052)

Networks
Galactose degradation (nt06023)

Subgroups
Galactose-1P uridylyltransferase deficiency
Galactokinase deficiency
Galactose epimerase deficiency

Classification
Human diseases in ICD-11 classification > 05 Endocrine, nutritional or metabolic diseases > Metabolic disorders > Inborn errors of metabolism > 5C51  Inborn errors of carbohydrate metabolism
Pathway-based classification of diseases > Carbohydrate metabolism > nt06023  Galactose degradation

Comment
Galactosemia is routinely detected by a newborn screening test.

Cross-references
ICD-11: 5C51.4
MeSH: D005693
OMIM: 230400 230200 230350 618881

References
Fridovich-Keil JL. Galactosemia: the good, the bad, and the unknown. J Cell Physiol 209:701-5 (2006) doi:10.1002/jcp.20820
Bosch AM. Classical galactosaemia revisited. J Inherit Metab Dis 29:516-25 (2006) doi:10.1007/s10545-006-0382-0
Langley SD et al. Molecular basis for Duarte and Los Angeles variant galactosemia. Am J Hum Genet 60:366-72 (1997) PMID:9012409 [GALT]
Stambolian D et al. Cloning of the galactokinase cDNA and identification of mutations in two families with cataracts. Nat Genet 10:307-12 (1995) PMID:7670469 [GALK1]
Wohlers TM et al. Identification and characterization of a mutation, in the human UDP-galactose-4-epimerase gene, associated with generalized epimerase-deficiency galactosemia. Am J Hum Genet 64:462-70 (1999) PMID:9973283 [GALE]
Wada Y et al. Biallelic GALM pathogenic variants cause a novel type of galactosemia. Genet Med 21:1286-1294 (2019) PMID:30451973 [GALM]
